Candidate Homo sapiens genes, from OCR of the figure and alias matching: SDS

Caption: A model to explain the effect of thymoquinone on ulcerative colitis. The ROS induced by SDS in the intestines could activate the JNK signaling pathway in intestinal stem cells. These stresses lead to an imbalance in the proliferation and differentiation of intestinal stem cells. Therefore, the intestinal epithelium fails to undergo rapid cell turnover to maintain the integrity of the intestinal epithelial barrier. Incorporating thymoquinone into the diet may shield the intestines against SDS‐induced harm by modulating the JNK signaling in intestinal stem cells
Paper: Thymoquinone Ameliorates Gut Epithelial Injury by Suppressing the JNK Signaling Pathway Based on Its Anti‐Oxidant Property. Kaitong Jia, et al. Food Sci Nutr. 2025 Apr;13(4). PMC11932059, F6
Pathway figure: Model to explain the effect of thymoquinone on ulcerative colitis
